Somogyi1990_CaOscillations (BioModels BIOMD0000000114)

Organism: Rattus
Publication: PMID 1904060
Annotated as: GO:0009755, GO:0051924, GO:0019722

This model encoded according to the paper Hormone induced Calcium Oscillations in Liver Cells Can Be Explained by a Simple One Pool Model. The values of parameters a and alpha are varioused inorder to simulate results in different situations. For Figure 3A, a=3.5,alpha=1.2 ; Figure 3B, a=3,alpha=5 ; Figure 3C a= 0.95, alpha=1.5; Figure3D, a=1, alpha=5. Keep in mind that the value for the xy axies are arbitrary value. Figures3 in the paper are reproduced by COPASI 4.0.20(development) , and SBMLodeSolver online.

Compartments: cytoplasm (size 1) GO:0005737; endoplasmic reticulum (size 1) GO:0005783; extracellular (size 1) GO:0005576

Species
- Ca_ER: symbol x; in endoplasmic reticulum; initial 1; CHEBI:29108; KEGG C00076
- Ca_Cyt: symbol y; in cytoplasm; initial 1; CHEBI:29108; KEGG C00076

Reactions
1. Ca flux into the cell: (nothing) => Ca_Cyt
   rate = gamma * cytoplasm
   GO:0007204, GO:0006816
2. Ca translocation between cytoplasm and ER: Ca_ER <=> Ca_Cyt
   rate = k * x * cytoplasm - k1 * y * ER
   GO:0032471, GO:0007204, GO:0006816
3. Ca pumped out of the cell: Ca_Cyt => (nothing)
   rate = beta * y * extracellular
   GO:0005388, GO:0051481, GO:0006816
4. InsP3 channel: Ca_ER => Ca_Cyt
   rate = alpha * fy * x * cytoplasm
   GO:0006816, GO:0005220, GO:0051482

Rules and equations
- fy = y^n / (a^n + y^n)

Parameters
k = 0.01; alpha = 5; n = 4; a = 3; k1 = 2; beta = 1; gamma = 1